Organism: Homo sapiens
Source: ICELLNET v2

Ligand -> receptor pairs (+ joins subunits):
- IL19 -> IL20RA+IL20RB (PMID 15032600)
- IL20 -> IL20RA+IL20RB (PMID 15032600)
- IL24 -> IL20RA+IL20RB (PMID 15032600)
- IL20 -> IL22RA1+IL20RB (PMID 15032600)
- IL24 -> IL22RA1+IL20RB (PMID 15032600)
- IL10 -> IL10RA+IL10RB (PMID 10347215, 15032600)
- IL26 -> IL20RA+IL10RB (PMID 14764663)
- IL22 -> IL22RA1+IL10RB (PMID 11035029)
- IFNL1 -> IL10RB+IFNLR1 (PMID 12469119)
- IFNL2 -> IL10RB+IFNLR1 (PMID 12469119)
- IFNL3 -> IL10RB+IFNLR1 (PMID 12469119)
- IFNG -> IFNGR1+IFNGR2 (PMID 15032600)
- IFNK -> IFNAR1+IFNAR2 (PMID 11514542)
- IFNA1 -> IFNAR1+IFNAR2 (PMID 15032600)
- IFNA10 -> IFNAR1+IFNAR2 (PMID 15032600)
- IFNA14 -> IFNAR1+IFNAR2 (PMID 15032600)
- IFNA16 -> IFNAR1+IFNAR2 (PMID 15032600)
- IFNA17 -> IFNAR1+IFNAR2 (PMID 15032600)
- IFNA2 -> IFNAR1+IFNAR2 (PMID 15032600)
- IFNA21 -> IFNAR1+IFNAR2 (PMID 15032600)
- IFNA4 -> IFNAR1+IFNAR2 (PMID 15032600)
- IFNA5 -> IFNAR1+IFNAR2 (PMID 15032600)
- IFNA6 -> IFNAR1+IFNAR2 (PMID 15032600)
- IFNA7 -> IFNAR1+IFNAR2 (PMID 15032600)
- IFNA8 -> IFNAR1+IFNAR2 (PMID 15032600)
- IFNB1 -> IFNAR1+IFNAR2 (PMID 15032600)
- IFNW1 -> IFNAR1+IFNAR2 (PMID 15032600)
- IFNE -> IFNAR1+IFNAR2 (PMID 23449591)
- CD93 -> IFNGR1 (PMID 35922511)
- IL22 -> IL22RA2 (PMID 15032600)

Ligand-side genes: CD93 (Complement component C1q receptor); IFNA1 (Interferon alpha-1); IFNA10 (Interferon alpha-10); IFNA14 (Interferon alpha-14); IFNA16 (Interferon alpha-16); IFNA17 (Interferon alpha-17); IFNA2 (Interferon alpha-2); IFNA21 (Interferon alpha-21); IFNA4 (Interferon alpha-4); IFNA5 (Interferon alpha-5); IFNA6 (Interferon alpha-6); IFNA7 (Interferon alpha-7); IFNA8 (Interferon alpha-8); IFNB1 (Interferon beta); IFNE (Interferon epsilon); IFNG (Interferon gamma); IFNK (Interferon kappa); IFNL1 (Interferon lambda-1); IFNL2 (Interferon lambda-2); IFNL3 (Interferon lambda-3); IFNW1 (Interferon omega-1); IL10 (Interleukin-10); IL19 (Interleukin-19); IL20 (Interleukin-20); IL22 (Interleukin-22); IL24 (Interleukin-24); IL26 (Interleukin-26)
Receptor genes: IFNAR1 (Interferon alpha/beta receptor 1); IFNAR2 (Interferon alpha/beta receptor 2); IFNGR1 (Interferon gamma receptor 1); IFNGR2 (Interferon gamma receptor 2); IFNLR1 (Interferon lambda receptor 1); IL10RA (Interleukin-10 receptor subunit alpha); IL10RB (Interleukin-10 receptor subunit beta); IL20RA (Interleukin-20 receptor subunit alpha); IL20RB (Interleukin-20 receptor subunit beta); IL22RA1 (Interleukin-22 receptor subunit alpha-1); IL22RA2 (Interleukin-22 receptor subunit alpha-2)

Signalling family: Cytokine: type 2